DUMP biosynthesis in Rhizobium johnstonii (strain DSM 114642 / LMG 32736 / 3841) (Rhizobium leguminosarum bv. viciae)

Class: Pyrimidine metabolism

Sub-pathway: dUMP from dCTP (dUTP route)
Step 2 of 2: Deoxyuridine 5'-triphosphate nucleotidohydrolase, gene dut (RL0346), UniProt Q1MMG6, EC 3.6.1.23
  dUTP + H2O = dUMP + diphosphate + H(+) [RHEA:10248]
  Cofactors: Mg(2+)
  Evidence for the pathway: by sequence model
